Curated chemical-gene interactions, Comparative Toxicogenomics Database
Organism: Mus musculus

Interactions in context:
- [Fluorouracil co-treated with Chitosan co-treated with the compound] results in increased expression of BAX protein (PMID 18567086)
- [Fluorouracil co-treated with Chitosan co-treated with the compound] results in decreased expression of BCL2 protein (PMID 18567086)

Compound: polyaspartate (MeSH C017645)
